MNXR169178: reaction in the MetaNetX namespace

Reaction: canthaxanthin (MNXM3938) + H2O (WATER) = 4',4'-dihydroxyechinenone (MNXM746259)
Mass and charge balanced.

The same reaction in each source database:
- MetaCyc RXN-18966: 4',4'-dihydroxyechinenone => canthaxanthin + H2O
- Rhea 48268: 4',4'-dihydroxyechinenone = canthaxanthin + H2O
- ModelSEED rxn43298: 4',4'-dihydroxyechinenone = H2O + Canthaxanthin
